Regulated entity: SNW1
Type: protein
Organism: Homo sapiens
Identifier: Q13573
Protein name: SNW domain-containing protein 1

Curated causal relations that act on it:
1. NCOR2 (Nuclear receptor corepressor 2) up-regulates SNW1 by binding.
  Evidence (PMID 10713164; Homo sapiens, myoblast, muscle; Ncor2 is a Skip corepressor): Protein-protein interaction assays demonstrated interaction between skip and the corepressor smrt.
2. NOTCH (protein family: NOTCH1, NOTCH2, NOTCH4, NOTCH3) up-regulates SNW1 by binding.
  Evidence (PMID 10713164; Homo sapiens): Notch signal transduction pathway genes, lfng, hey1, and hes1, are differen-tially regulated by bmp-2 and tgf-beta.
3. NOTCH1 (Neurogenic locus notch homolog protein 1) up-regulates SNW1 by binding.
  Evidence (PMID 11404076; Homo sapiens): Contact with skip is required for biological activity of notchic. A mutation in the fourth ankyrin repeat that abolished notch signal transduction did not affect interaction with cbf1 but abolished interaction with skip.
  Evidence (PMID 10713164; Homo sapiens): SKIP, a CBF1-associated protein, interacts with the ankyrin repeat domain of NotchIC To facilitate NotchIC function.